Methylglyoxal degradation in Cupriavidus metallidurans (strain ATCC 43123 / DSM 2839 / NBRC 102507 / CH34) (Ralstonia metallidurans)

Class: Secondary metabolite metabolism

Sub-pathway: (R)-lactate from methylglyoxal
Step 2 of 2: Hydroxyacylglutathione hydrolase, gene gloB (Rmet_2206), UniProt Q1LL91, EC 3.1.2.6
  an S-(2-hydroxyacyl)glutathione + H2O = a 2-hydroxy carboxylate + glutathione + H(+) [RHEA:21864]
  Cofactors: Zn(2+)
  Function: Thiolesterase that catalyzes the hydrolysis of S-D-lactoyl-glutathione to form glutathione and D-lactic acid.
  Evidence for the pathway: by sequence model
